ethion
Mus musculus, Comparative Toxicogenomics Database, MeSH C100038

Ethion results in increased expression of mRNA:
- Il1b, Tlr9 (PMID 30225615)

Interactions in context:
- [ethion co-treated with Lipopolysaccharides] results in increased expression of IL1B protein (PMID 30225615)
- Lipopolysaccharides promotes the reaction [ethion results in increased expression of IL1B mRNA] (PMID 30225615)
- ethion binds to and results in increased activity of NR1I2 protein (PMID 21115097)
- [ethion co-treated with Lipopolysaccharides] results in increased expression of TLR4 mRNA (PMID 30225615)
- [ethion co-treated with Lipopolysaccharides] results in increased expression of TLR4 protein (PMID 30225615)
- [ethion co-treated with Lipopolysaccharides] results in increased expression of TLR9 mRNA (PMID 30225615)
- [ethion co-treated with Lipopolysaccharides] results in increased expression of TLR9 protein (PMID 30225615)
- [ethion co-treated with Lipopolysaccharides] results in increased expression of TNF protein (PMID 30225615)

Effects on cell and tissue processes:
- [ethion co-treated with Lipopolysaccharides] results in increased cellular response to DNA damage stimulus, in Blood (PMID 30225615)
- ethion results in increased cellular response to DNA damage stimulus, in Blood (PMID 30225615)
- ethion results in increased inflammatory response, in Lung (PMID 30225615)
- [Lipopolysaccharides co-treated with ethion] results in increased inflammatory response, in Lung (PMID 30225615)
- ethion inhibits the reaction [Lipopolysaccharides results in increased leukocyte proliferation], in Blood (PMID 30225615)
- ethion results in decreased leukocyte proliferation, in Blood (PMID 30225615)
- [ethion co-treated with Lipopolysaccharides] results in increased lymphocyte proliferation, in Lung (PMID 30225615)
- ethion results in decreased lymphocyte proliferation, in Blood (PMID 30225615)
- [Lipopolysaccharides co-treated with ethion] results in decreased lymphocyte proliferation, in Blood (PMID 30225615)
